Reaction: Adefovir <-> Adefovir (SABIO-RK)

Homo sapiens:
  Adefovir => Adefovir; recombinant; pH 7.6, 18 °C; Km(Adefovir) 3e-05 M, concentration(Adefovir) 1e-05 to 0.0004 M
Rattus norvegicus:
  Adefovir => Adefovir; recombinant; pH 7.6, 18 °C; Km(Adefovir) 0.00027 M, concentration(Adefovir) 5e-05 to 0.001 M